Relations of Homo sapiens SLC22A24 in Comparative Toxicogenomics Database, through Pathway Commons

SLC22A24 is affected by benzo[a]pyrene [PMID 27901495].